Pathway figure: Hh signaling in axonal guidance in Drosophila
Paper: The Hedgehog Signalling Pathway in Cell Migration and Guidance: What We Have Learned from Drosophila melanogaster. Sofia J. Araújo. Cancers (Basel). 2015 Dec;7(4):2012-2022. PMC4695873, F2
Possible Homo sapiens genes, matched automatically to the figure's text: NTN1, NTN3, NTN4, F9, TAS2R38, PTCH1, RET, CCDC6, SRC, FGR, FYN, YES1

Caption: Hh signaling in axonal guidance in Drosophila. Schematic representation of a growth cone and how Hh signaling affects its response to Netrins. Non-canonical Hh signaling induces Src phosphorylation, cooperating with Netrin/Fra (DCC) axonal attraction.
